MNXR162354: Transport of ProProArg, Extracellular

Reaction: PMF [side 1] + Prolyl-Prolyl-Arginine [side 1] = PMF [side 2] + Prolyl-Prolyl-Arginine [side 2]
Mass and charge balanced. Transport between compartments.
Compounds:
- PMF (MNXM01; mnx:PMF), H, charge 1, SMILES [H+]
- Prolyl-Prolyl-Arginine (MNXM744860; biggM:proproarg), C16H29N6O4, charge 1, SMILES NC(=[NH2+])NCCC[C@@H](NC(=O)[C@H]1CCCN1C(=O)C1CCCN1)C(=O)O

The same reaction in each source database:
- BiGG PROPROARGt (Transport of ProProArg, Extracellular): H+ [cytosol] + Prolyl-Prolyl-Arginine [cytosol] = H+ [extracellular] + Prolyl-Prolyl-Arginine [extracellular]
- VMH PROPROARGt: h [extracellular] + Prolyl-Prolyl-Arginine [extracellular] => h [cytosol] + Prolyl-Prolyl-Arginine [cytosol]
